Text mining of the figure suggests these Homo sapiens genes: STAT3, ANGPTL4, TF, PTPN11, RNF2

Caption: A. According to our results we propose an endothelial linage of the ES cell-of-origin where bFGF/VEGF are specially active and, upon binding to their receptors, activate a signaling cascade that transmits a nuclear signal prompting target genes to activate cell growth. As reporter for an endothelial progenitor cell (EPC) characteristic biology, proapoptotic genes remain inactive in cells with low NF-κB levels tightly controlled by RING1B in ES cells. B. Similar to EPC when treated with antiangiogenic factors, RING1B depletion in ES cells results in NF-κB activation, which binds to proapoptotic gene promoters and/or displaces transcription factors from prosurvival gene promoters. In this situation ES cells are highly sensitive to FGF/SHP2/STAT3 blockade (adapted from []).
Paper: RING1B contributes to Ewing sarcoma development by repressing the NaV1.6 sodium channel and the NF-κB pathway, independently of the fusion oncoprotein. Inmaculada Hernandez-Muñoz, et al. Oncotarget. 2016 Jul 19;7(29):46283-46300. PMC5216798, F8
Pathway figure: RING1B contributes to Ewing sarcoma development by repressing the NaV1.6 sodium channel and the NFKB pathway, independently of the fusion oncoprotein
